PCB 180 (part 4 of 17)
Mus musculus, Comparative Toxicogenomics Database, MeSH C410127

- [2,4,4'-trichlorobiphenyl co-treated with 2,5,2',5'-tetrachlorobiphenyl co-treated with 2,4,5,2',5'-pentachlorobiphenyl co-treated with 2,2',3',4,4',5-hexachlorobiphenyl co-treated with 2,4,5,2',4',5'-hexachlorobiphenyl co-treated with PCB 180] results in decreased expression of CNNM3 mRNA (PMID 25510870)
- [2,4,4'-trichlorobiphenyl co-treated with 2,5,2',5'-tetrachlorobiphenyl co-treated with 2,4,5,2',5'-pentachlorobiphenyl co-treated with 2,2',3',4,4',5-hexachlorobiphenyl co-treated with 2,4,5,2',4',5'-hexachlorobiphenyl co-treated with PCB 180] results in increased expression of CNPY1 mRNA (PMID 25510870)
- [2,4,4'-trichlorobiphenyl co-treated with 2,5,2',5'-tetrachlorobiphenyl co-treated with 2,4,5,2',5'-pentachlorobiphenyl co-treated with 2,2',3',4,4',5-hexachlorobiphenyl co-treated with 2,4,5,2',4',5'-hexachlorobiphenyl co-treated with PCB 180] results in decreased expression of CNTLN mRNA (PMID 25510870)
- [2,4,4'-trichlorobiphenyl co-treated with 2,5,2',5'-tetrachlorobiphenyl co-treated with 2,4,5,2',5'-pentachlorobiphenyl co-treated with 2,2',3',4,4',5-hexachlorobiphenyl co-treated with 2,4,5,2',4',5'-hexachlorobiphenyl co-treated with PCB 180] results in increased expression of CNTN2 mRNA (PMID 25510870)
- [2,4,4'-trichlorobiphenyl co-treated with 2,5,2',5'-tetrachlorobiphenyl co-treated with 2,4,5,2',5'-pentachlorobiphenyl co-treated with 2,2',3',4,4',5-hexachlorobiphenyl co-treated with 2,4,5,2',4',5'-hexachlorobiphenyl co-treated with PCB 180] results in decreased expression of CNTN4 mRNA (PMID 25510870)
- [2,4,4'-trichlorobiphenyl co-treated with 2,5,2',5'-tetrachlorobiphenyl co-treated with 2,4,5,2',5'-pentachlorobiphenyl co-treated with 2,2',3',4,4',5-hexachlorobiphenyl co-treated with 2,4,5,2',4',5'-hexachlorobiphenyl co-treated with PCB 180] results in decreased expression of CNTNAP2 mRNA (PMID 25510870)
- [2,4,4'-trichlorobiphenyl co-treated with 2,5,2',5'-tetrachlorobiphenyl co-treated with 2,4,5,2',5'-pentachlorobiphenyl co-treated with 2,2',3',4,4',5-hexachlorobiphenyl co-treated with 2,4,5,2',4',5'-hexachlorobiphenyl co-treated with PCB 180] results in decreased expression of CNTNAP5B mRNA (PMID 25510870)
- [2,4,4'-trichlorobiphenyl co-treated with 2,5,2',5'-tetrachlorobiphenyl co-treated with 2,4,5,2',5'-pentachlorobiphenyl co-treated with 2,2',3',4,4',5-hexachlorobiphenyl co-treated with 2,4,5,2',4',5'-hexachlorobiphenyl co-treated with PCB 180] results in increased expression of CNTRL mRNA (PMID 25510870)
- [2,4,4'-trichlorobiphenyl co-treated with 2,5,2',5'-tetrachlorobiphenyl co-treated with 2,4,5,2',5'-pentachlorobiphenyl co-treated with 2,2',3',4,4',5-hexachlorobiphenyl co-treated with 2,4,5,2',4',5'-hexachlorobiphenyl co-treated with PCB 180] results in increased expression of CNTROB mRNA (PMID 25510870)
- [2,4,4'-trichlorobiphenyl co-treated with 2,5,2',5'-tetrachlorobiphenyl co-treated with 2,4,5,2',5'-pentachlorobiphenyl co-treated with 2,2',3',4,4',5-hexachlorobiphenyl co-treated with 2,4,5,2',4',5'-hexachlorobiphenyl co-treated with PCB 180] results in decreased expression of COA5 mRNA (PMID 25510870)
- [2,4,4'-trichlorobiphenyl co-treated with 2,5,2',5'-tetrachlorobiphenyl co-treated with 2,4,5,2',5'-pentachlorobiphenyl co-treated with 2,2',3',4,4',5-hexachlorobiphenyl co-treated with 2,4,5,2',4',5'-hexachlorobiphenyl co-treated with PCB 180] results in decreased expression of COCH mRNA (PMID 25510870)
- [2,4,4'-trichlorobiphenyl co-treated with 2,5,2',5'-tetrachlorobiphenyl co-treated with 2,4,5,2',5'-pentachlorobiphenyl co-treated with 2,2',3',4,4',5-hexachlorobiphenyl co-treated with 2,4,5,2',4',5'-hexachlorobiphenyl co-treated with PCB 180] results in increased expression of COG5 mRNA (PMID 25510870)
- [2,4,4'-trichlorobiphenyl co-treated with 2,5,2',5'-tetrachlorobiphenyl co-treated with 2,4,5,2',5'-pentachlorobiphenyl co-treated with 2,2',3',4,4',5-hexachlorobiphenyl co-treated with 2,4,5,2',4',5'-hexachlorobiphenyl co-treated with PCB 180] results in increased expression of COG7 mRNA (PMID 25510870)
- [2,4,4'-trichlorobiphenyl co-treated with 2,5,2',5'-tetrachlorobiphenyl co-treated with 2,4,5,2',5'-pentachlorobiphenyl co-treated with 2,2',3',4,4',5-hexachlorobiphenyl co-treated with 2,4,5,2',4',5'-hexachlorobiphenyl co-treated with PCB 180] results in increased expression of COL11A1 mRNA (PMID 25510870)
- [2,4,4'-trichlorobiphenyl co-treated with 2,5,2',5'-tetrachlorobiphenyl co-treated with 2,4,5,2',5'-pentachlorobiphenyl co-treated with 2,2',3',4,4',5-hexachlorobiphenyl co-treated with 2,4,5,2',4',5'-hexachlorobiphenyl co-treated with PCB 180] results in decreased expression of COL12A1 mRNA (PMID 25510870)
- [2,4,4'-trichlorobiphenyl co-treated with 2,5,2',5'-tetrachlorobiphenyl co-treated with 2,4,5,2',5'-pentachlorobiphenyl co-treated with 2,2',3',4,4',5-hexachlorobiphenyl co-treated with 2,4,5,2',4',5'-hexachlorobiphenyl co-treated with PCB 180] results in decreased expression of COL24A1 mRNA (PMID 25510870)
- [2,4,4'-trichlorobiphenyl co-treated with 2,5,2',5'-tetrachlorobiphenyl co-treated with 2,4,5,2',5'-pentachlorobiphenyl co-treated with 2,2',3',4,4',5-hexachlorobiphenyl co-treated with 2,4,5,2',4',5'-hexachlorobiphenyl co-treated with PCB 180] results in increased expression of COL6A3 mRNA (PMID 25510870)
- [2,4,4'-trichlorobiphenyl co-treated with 2,5,2',5'-tetrachlorobiphenyl co-treated with 2,4,5,2',5'-pentachlorobiphenyl co-treated with 2,2',3',4,4',5-hexachlorobiphenyl co-treated with 2,4,5,2',4',5'-hexachlorobiphenyl co-treated with PCB 180] results in decreased expression of COPS9 mRNA (PMID 25510870)
- [2,4,4'-trichlorobiphenyl co-treated with 2,5,2',5'-tetrachlorobiphenyl co-treated with 2,4,5,2',5'-pentachlorobiphenyl co-treated with 2,2',3',4,4',5-hexachlorobiphenyl co-treated with 2,4,5,2',4',5'-hexachlorobiphenyl co-treated with PCB 180] results in decreased expression of COPZ2 mRNA (PMID 25510870)
- [2,4,4'-trichlorobiphenyl co-treated with 2,5,2',5'-tetrachlorobiphenyl co-treated with 2,4,5,2',5'-pentachlorobiphenyl co-treated with 2,2',3',4,4',5-hexachlorobiphenyl co-treated with 2,4,5,2',4',5'-hexachlorobiphenyl co-treated with PCB 180] results in decreased expression of CORO2A mRNA (PMID 25510870)
- [2,4,4'-trichlorobiphenyl co-treated with 2,5,2',5'-tetrachlorobiphenyl co-treated with 2,4,5,2',5'-pentachlorobiphenyl co-treated with 2,2',3',4,4',5-hexachlorobiphenyl co-treated with 2,4,5,2',4',5'-hexachlorobiphenyl co-treated with PCB 180] results in increased expression of CORT mRNA (PMID 25510870)
- [2,4,4'-trichlorobiphenyl co-treated with 2,5,2',5'-tetrachlorobiphenyl co-treated with 2,4,5,2',5'-pentachlorobiphenyl co-treated with 2,2',3',4,4',5-hexachlorobiphenyl co-treated with 2,4,5,2',4',5'-hexachlorobiphenyl co-treated with PCB 180] results in decreased expression of COX4I1 mRNA (PMID 25510870)
- [2,4,4'-trichlorobiphenyl co-treated with 2,5,2',5'-tetrachlorobiphenyl co-treated with 2,4,5,2',5'-pentachlorobiphenyl co-treated with 2,2',3',4,4',5-hexachlorobiphenyl co-treated with 2,4,5,2',4',5'-hexachlorobiphenyl co-treated with PCB 180] results in decreased expression of COX6B2 mRNA (PMID 25510870)
- [2,4,4'-trichlorobiphenyl co-treated with 2,5,2',5'-tetrachlorobiphenyl co-treated with 2,4,5,2',5'-pentachlorobiphenyl co-treated with 2,2',3',4,4',5-hexachlorobiphenyl co-treated with 2,4,5,2',4',5'-hexachlorobiphenyl co-treated with PCB 180] results in decreased expression of COX7A1 mRNA (PMID 25510870)
- [2,4,4'-trichlorobiphenyl co-treated with 2,5,2',5'-tetrachlorobiphenyl co-treated with 2,4,5,2',5'-pentachlorobiphenyl co-treated with 2,2',3',4,4',5-hexachlorobiphenyl co-treated with 2,4,5,2',4',5'-hexachlorobiphenyl co-treated with PCB 180] results in decreased expression of CPA2 mRNA (PMID 25510870)
- [2,4,4'-trichlorobiphenyl co-treated with 2,5,2',5'-tetrachlorobiphenyl co-treated with 2,4,5,2',5'-pentachlorobiphenyl co-treated with 2,2',3',4,4',5-hexachlorobiphenyl co-treated with 2,4,5,2',4',5'-hexachlorobiphenyl co-treated with PCB 180] results in increased expression of CPAP mRNA (PMID 25510870)
- [2,4,4'-trichlorobiphenyl co-treated with 2,5,2',5'-tetrachlorobiphenyl co-treated with 2,4,5,2',5'-pentachlorobiphenyl co-treated with 2,2',3',4,4',5-hexachlorobiphenyl co-treated with 2,4,5,2',4',5'-hexachlorobiphenyl co-treated with PCB 180] results in increased expression of CPNE1 mRNA (PMID 25510870)
- [2,4,4'-trichlorobiphenyl co-treated with 2,5,2',5'-tetrachlorobiphenyl co-treated with 2,4,5,2',5'-pentachlorobiphenyl co-treated with 2,2',3',4,4',5-hexachlorobiphenyl co-treated with 2,4,5,2',4',5'-hexachlorobiphenyl co-treated with PCB 180] results in decreased expression of CPNE9 mRNA (PMID 25510870)
- [2,4,4'-trichlorobiphenyl co-treated with 2,5,2',5'-tetrachlorobiphenyl co-treated with 2,4,5,2',5'-pentachlorobiphenyl co-treated with 2,2',3',4,4',5-hexachlorobiphenyl co-treated with 2,4,5,2',4',5'-hexachlorobiphenyl co-treated with PCB 180] results in decreased expression of CPSF4L mRNA (PMID 25510870)
- [2,4,4'-trichlorobiphenyl co-treated with 2,5,2',5'-tetrachlorobiphenyl co-treated with 2,4,5,2',5'-pentachlorobiphenyl co-treated with 2,2',3',4,4',5-hexachlorobiphenyl co-treated with 2,4,5,2',4',5'-hexachlorobiphenyl co-treated with PCB 180] results in increased expression of CPTP mRNA (PMID 25510870)
- [2,4,4'-trichlorobiphenyl co-treated with 2,5,2',5'-tetrachlorobiphenyl co-treated with 2,4,5,2',5'-pentachlorobiphenyl co-treated with 2,2',3',4,4',5-hexachlorobiphenyl co-treated with 2,4,5,2',4',5'-hexachlorobiphenyl co-treated with PCB 180] results in decreased expression of CRB3 mRNA (PMID 25510870)
- [2,4,4'-trichlorobiphenyl co-treated with 2,5,2',5'-tetrachlorobiphenyl co-treated with 2,4,5,2',5'-pentachlorobiphenyl co-treated with 2,2',3',4,4',5-hexachlorobiphenyl co-treated with 2,4,5,2',4',5'-hexachlorobiphenyl co-treated with PCB 180] results in decreased expression of CREBL2 mRNA (PMID 25510870)
- [2,4,4'-trichlorobiphenyl co-treated with 2,5,2',5'-tetrachlorobiphenyl co-treated with 2,4,5,2',5'-pentachlorobiphenyl co-treated with 2,2',3',4,4',5-hexachlorobiphenyl co-treated with 2,4,5,2',4',5'-hexachlorobiphenyl co-treated with PCB 180] results in decreased expression of CRHR2 mRNA (PMID 25510870)
- [2,4,4'-trichlorobiphenyl co-treated with 2,5,2',5'-tetrachlorobiphenyl co-treated with 2,4,5,2',5'-pentachlorobiphenyl co-treated with 2,2',3',4,4',5-hexachlorobiphenyl co-treated with 2,4,5,2',4',5'-hexachlorobiphenyl co-treated with PCB 180] results in decreased expression of CRIPTO mRNA (PMID 25510870)
- [2,4,4'-trichlorobiphenyl co-treated with 2,5,2',5'-tetrachlorobiphenyl co-treated with 2,4,5,2',5'-pentachlorobiphenyl co-treated with 2,2',3',4,4',5-hexachlorobiphenyl co-treated with 2,4,5,2',4',5'-hexachlorobiphenyl co-treated with PCB 180] results in decreased expression of CRLF1 mRNA (PMID 25510870)
- [2,4,4'-trichlorobiphenyl co-treated with 2,5,2',5'-tetrachlorobiphenyl co-treated with 2,4,5,2',5'-pentachlorobiphenyl co-treated with 2,2',3',4,4',5-hexachlorobiphenyl co-treated with 2,4,5,2',4',5'-hexachlorobiphenyl co-treated with PCB 180] results in decreased expression of CRTAM mRNA (PMID 25510870)
- [2,4,4'-trichlorobiphenyl co-treated with 2,5,2',5'-tetrachlorobiphenyl co-treated with 2,4,5,2',5'-pentachlorobiphenyl co-treated with 2,2',3',4,4',5-hexachlorobiphenyl co-treated with 2,4,5,2',4',5'-hexachlorobiphenyl co-treated with PCB 180] results in decreased expression of CRYAB mRNA (PMID 25510870)
- [2,4,4'-trichlorobiphenyl co-treated with 2,5,2',5'-tetrachlorobiphenyl co-treated with 2,4,5,2',5'-pentachlorobiphenyl co-treated with 2,2',3',4,4',5-hexachlorobiphenyl co-treated with 2,4,5,2',4',5'-hexachlorobiphenyl co-treated with PCB 180] results in decreased expression of CRYBB2 mRNA (PMID 25510870)
- [2,4,4'-trichlorobiphenyl co-treated with 2,5,2',5'-tetrachlorobiphenyl co-treated with 2,4,5,2',5'-pentachlorobiphenyl co-treated with 2,2',3',4,4',5-hexachlorobiphenyl co-treated with 2,4,5,2',4',5'-hexachlorobiphenyl co-treated with PCB 180] results in increased expression of CRYBG3 mRNA (PMID 25510870)
- [2,4,4'-trichlorobiphenyl co-treated with 2,5,2',5'-tetrachlorobiphenyl co-treated with 2,4,5,2',5'-pentachlorobiphenyl co-treated with 2,2',3',4,4',5-hexachlorobiphenyl co-treated with 2,4,5,2',4',5'-hexachlorobiphenyl co-treated with PCB 180] results in decreased expression of CSDC2 mRNA (PMID 25510870)
- [2,4,4'-trichlorobiphenyl co-treated with 2,5,2',5'-tetrachlorobiphenyl co-treated with 2,4,5,2',5'-pentachlorobiphenyl co-treated with 2,2',3',4,4',5-hexachlorobiphenyl co-treated with 2,4,5,2',4',5'-hexachlorobiphenyl co-treated with PCB 180] results in decreased expression of CSMD3 mRNA (PMID 25510870)
- [2,4,4'-trichlorobiphenyl co-treated with 2,5,2',5'-tetrachlorobiphenyl co-treated with 2,4,5,2',5'-pentachlorobiphenyl co-treated with 2,2',3',4,4',5-hexachlorobiphenyl co-treated with 2,4,5,2',4',5'-hexachlorobiphenyl co-treated with PCB 180] results in decreased expression of CSN3 mRNA (PMID 25510870)
- [2,4,4'-trichlorobiphenyl co-treated with 2,5,2',5'-tetrachlorobiphenyl co-treated with 2,4,5,2',5'-pentachlorobiphenyl co-treated with 2,2',3',4,4',5-hexachlorobiphenyl co-treated with 2,4,5,2',4',5'-hexachlorobiphenyl co-treated with PCB 180] results in increased expression of CSPP1 mRNA (PMID 25510870)
- [2,4,4'-trichlorobiphenyl co-treated with 2,5,2',5'-tetrachlorobiphenyl co-treated with 2,4,5,2',5'-pentachlorobiphenyl co-treated with 2,2',3',4,4',5-hexachlorobiphenyl co-treated with 2,4,5,2',4',5'-hexachlorobiphenyl co-treated with PCB 180] results in decreased expression of CSRP1 mRNA (PMID 25510870)
- [2,4,4'-trichlorobiphenyl co-treated with 2,5,2',5'-tetrachlorobiphenyl co-treated with 2,4,5,2',5'-pentachlorobiphenyl co-treated with 2,2',3',4,4',5-hexachlorobiphenyl co-treated with 2,4,5,2',4',5'-hexachlorobiphenyl co-treated with PCB 180] results in decreased expression of CST13 mRNA (PMID 25510870)
- [2,4,4'-trichlorobiphenyl co-treated with 2,5,2',5'-tetrachlorobiphenyl co-treated with 2,4,5,2',5'-pentachlorobiphenyl co-treated with 2,2',3',4,4',5-hexachlorobiphenyl co-treated with 2,4,5,2',4',5'-hexachlorobiphenyl co-treated with PCB 180] results in decreased expression of CST3 mRNA (PMID 25510870)
- [2,4,4'-trichlorobiphenyl co-treated with 2,5,2',5'-tetrachlorobiphenyl co-treated with 2,4,5,2',5'-pentachlorobiphenyl co-treated with 2,2',3',4,4',5-hexachlorobiphenyl co-treated with 2,4,5,2',4',5'-hexachlorobiphenyl co-treated with PCB 180] results in decreased expression of CST6 mRNA (PMID 25510870)
- [2,4,4'-trichlorobiphenyl co-treated with 2,5,2',5'-tetrachlorobiphenyl co-treated with 2,4,5,2',5'-pentachlorobiphenyl co-treated with 2,2',3',4,4',5-hexachlorobiphenyl co-treated with 2,4,5,2',4',5'-hexachlorobiphenyl co-treated with PCB 180] results in decreased expression of CTF2 mRNA (PMID 25510870)
- [2,4,4'-trichlorobiphenyl co-treated with 2,5,2',5'-tetrachlorobiphenyl co-treated with 2,4,5,2',5'-pentachlorobiphenyl co-treated with 2,2',3',4,4',5-hexachlorobiphenyl co-treated with 2,4,5,2',4',5'-hexachlorobiphenyl co-treated with PCB 180] results in decreased expression of CTNND1 mRNA (PMID 25510870)
- [2,4,4'-trichlorobiphenyl co-treated with 2,5,2',5'-tetrachlorobiphenyl co-treated with 2,4,5,2',5'-pentachlorobiphenyl co-treated with 2,2',3',4,4',5-hexachlorobiphenyl co-treated with 2,4,5,2',4',5'-hexachlorobiphenyl co-treated with PCB 180] results in decreased expression of CTRC mRNA (PMID 25510870)
- [2,4,4'-trichlorobiphenyl co-treated with 2,5,2',5'-tetrachlorobiphenyl co-treated with 2,4,5,2',5'-pentachlorobiphenyl co-treated with 2,2',3',4,4',5-hexachlorobiphenyl co-treated with 2,4,5,2',4',5'-hexachlorobiphenyl co-treated with PCB 180] results in increased expression of CTXN1 mRNA (PMID 25510870)
- [2,4,4'-trichlorobiphenyl co-treated with 2,5,2',5'-tetrachlorobiphenyl co-treated with 2,4,5,2',5'-pentachlorobiphenyl co-treated with 2,2',3',4,4',5-hexachlorobiphenyl co-treated with 2,4,5,2',4',5'-hexachlorobiphenyl co-treated with PCB 180] results in decreased expression of CUTAL mRNA (PMID 25510870)
- [2,4,4'-trichlorobiphenyl co-treated with 2,5,2',5'-tetrachlorobiphenyl co-treated with 2,4,5,2',5'-pentachlorobiphenyl co-treated with 2,2',3',4,4',5-hexachlorobiphenyl co-treated with 2,4,5,2',4',5'-hexachlorobiphenyl co-treated with PCB 180] results in increased expression of CXCL12 mRNA (PMID 25510870)
- [2,4,4'-trichlorobiphenyl co-treated with 2,5,2',5'-tetrachlorobiphenyl co-treated with 2,4,5,2',5'-pentachlorobiphenyl co-treated with 2,2',3',4,4',5-hexachlorobiphenyl co-treated with 2,4,5,2',4',5'-hexachlorobiphenyl co-treated with PCB 180] results in decreased expression of CYCT mRNA (PMID 25510870)
- [2,4,4'-trichlorobiphenyl co-treated with 2,5,2',5'-tetrachlorobiphenyl co-treated with 2,4,5,2',5'-pentachlorobiphenyl co-treated with 2,2',3',4,4',5-hexachlorobiphenyl co-treated with 2,4,5,2',4',5'-hexachlorobiphenyl co-treated with PCB 180] results in decreased expression of CYP11B1 mRNA (PMID 25510870)
- [2,4,4'-trichlorobiphenyl co-treated with 2,5,2',5'-tetrachlorobiphenyl co-treated with 2,4,5,2',5'-pentachlorobiphenyl co-treated with 2,2',3',4,4',5-hexachlorobiphenyl co-treated with 2,4,5,2',4',5'-hexachlorobiphenyl co-treated with PCB 180] results in decreased expression of CYP17A1 mRNA (PMID 25510870)
- CYP1A2 results in decreased susceptibility to PCB 180 (PMID 21571617)
- [2,4,4'-trichlorobiphenyl co-treated with 2,5,2',5'-tetrachlorobiphenyl co-treated with 2,4,5,2',5'-pentachlorobiphenyl co-treated with 2,2',3',4,4',5-hexachlorobiphenyl co-treated with 2,4,5,2',4',5'-hexachlorobiphenyl co-treated with PCB 180] results in increased expression of CYP20A1 mRNA (PMID 25510870)
- [2,4,4'-trichlorobiphenyl co-treated with 2,5,2',5'-tetrachlorobiphenyl co-treated with 2,4,5,2',5'-pentachlorobiphenyl co-treated with 2,2',3',4,4',5-hexachlorobiphenyl co-treated with 2,4,5,2',4',5'-hexachlorobiphenyl co-treated with PCB 180] results in increased expression of CYP27B1 mRNA (PMID 25510870)
- [2,4,4'-trichlorobiphenyl co-treated with 2,5,2',5'-tetrachlorobiphenyl co-treated with 2,4,5,2',5'-pentachlorobiphenyl co-treated with 2,2',3',4,4',5-hexachlorobiphenyl co-treated with 2,4,5,2',4',5'-hexachlorobiphenyl co-treated with PCB 180] results in decreased expression of CYP2B9 mRNA (PMID 25510870)
- [2,4,4'-trichlorobiphenyl co-treated with 2,5,2',5'-tetrachlorobiphenyl co-treated with 2,4,5,2',5'-pentachlorobiphenyl co-treated with 2,2',3',4,4',5-hexachlorobiphenyl co-treated with 2,4,5,2',4',5'-hexachlorobiphenyl co-treated with PCB 180] results in decreased expression of CYP2C38 mRNA (PMID 25510870)
- [2,4,4'-trichlorobiphenyl co-treated with 2,5,2',5'-tetrachlorobiphenyl co-treated with 2,4,5,2',5'-pentachlorobiphenyl co-treated with 2,2',3',4,4',5-hexachlorobiphenyl co-treated with 2,4,5,2',4',5'-hexachlorobiphenyl co-treated with PCB 180] results in decreased expression of CYP2D34 mRNA (PMID 25510870)
- [2,4,4'-trichlorobiphenyl co-treated with 2,5,2',5'-tetrachlorobiphenyl co-treated with 2,4,5,2',5'-pentachlorobiphenyl co-treated with 2,2',3',4,4',5-hexachlorobiphenyl co-treated with 2,4,5,2',4',5'-hexachlorobiphenyl co-treated with PCB 180] results in decreased expression of CYP2J13 mRNA (PMID 25510870)
- [2,4,4'-trichlorobiphenyl co-treated with 2,5,2',5'-tetrachlorobiphenyl co-treated with 2,4,5,2',5'-pentachlorobiphenyl co-treated with 2,2',3',4,4',5-hexachlorobiphenyl co-treated with 2,4,5,2',4',5'-hexachlorobiphenyl co-treated with PCB 180] results in decreased expression of CYP2R1 mRNA (PMID 25510870)
- [2,4,4'-trichlorobiphenyl co-treated with 2,5,2',5'-tetrachlorobiphenyl co-treated with 2,4,5,2',5'-pentachlorobiphenyl co-treated with 2,2',3',4,4',5-hexachlorobiphenyl co-treated with 2,4,5,2',4',5'-hexachlorobiphenyl co-treated with PCB 180] results in decreased expression of CYP46A1 mRNA (PMID 25510870)
- [2,4,4'-trichlorobiphenyl co-treated with 2,5,2',5'-tetrachlorobiphenyl co-treated with 2,4,5,2',5'-pentachlorobiphenyl co-treated with 2,2',3',4,4',5-hexachlorobiphenyl co-treated with 2,4,5,2',4',5'-hexachlorobiphenyl co-treated with PCB 180] results in decreased expression of CYSTM1 mRNA (PMID 25510870)
- [2,4,4'-trichlorobiphenyl co-treated with 2,5,2',5'-tetrachlorobiphenyl co-treated with 2,4,5,2',5'-pentachlorobiphenyl co-treated with 2,2',3',4,4',5-hexachlorobiphenyl co-treated with 2,4,5,2',4',5'-hexachlorobiphenyl co-treated with PCB 180] results in increased expression of D10BWG1070E mRNA (PMID 25510870)
- [2,4,4'-trichlorobiphenyl co-treated with 2,5,2',5'-tetrachlorobiphenyl co-treated with 2,4,5,2',5'-pentachlorobiphenyl co-treated with 2,2',3',4,4',5-hexachlorobiphenyl co-treated with 2,4,5,2',4',5'-hexachlorobiphenyl co-treated with PCB 180] results in increased expression of D11ERTD726E mRNA (PMID 25510870)
- [2,4,4'-trichlorobiphenyl co-treated with 2,5,2',5'-tetrachlorobiphenyl co-treated with 2,4,5,2',5'-pentachlorobiphenyl co-treated with 2,2',3',4,4',5-hexachlorobiphenyl co-treated with 2,4,5,2',4',5'-hexachlorobiphenyl co-treated with PCB 180] results in decreased expression of D3ERTD711E mRNA (PMID 25510870)
- [2,4,4'-trichlorobiphenyl co-treated with 2,5,2',5'-tetrachlorobiphenyl co-treated with 2,4,5,2',5'-pentachlorobiphenyl co-treated with 2,2',3',4,4',5-hexachlorobiphenyl co-treated with 2,4,5,2',4',5'-hexachlorobiphenyl co-treated with PCB 180] results in increased expression of D4ERTD681E mRNA (PMID 25510870)
- [2,4,4'-trichlorobiphenyl co-treated with 2,5,2',5'-tetrachlorobiphenyl co-treated with 2,4,5,2',5'-pentachlorobiphenyl co-treated with 2,2',3',4,4',5-hexachlorobiphenyl co-treated with 2,4,5,2',4',5'-hexachlorobiphenyl co-treated with PCB 180] results in increased expression of D5ERTD798E mRNA (PMID 25510870)
- [2,4,4'-trichlorobiphenyl co-treated with 2,5,2',5'-tetrachlorobiphenyl co-treated with 2,4,5,2',5'-pentachlorobiphenyl co-treated with 2,2',3',4,4',5-hexachlorobiphenyl co-treated with 2,4,5,2',4',5'-hexachlorobiphenyl co-treated with PCB 180] results in increased expression of D8ERTD158E mRNA (PMID 25510870)
- [2,4,4'-trichlorobiphenyl co-treated with 2,5,2',5'-tetrachlorobiphenyl co-treated with 2,4,5,2',5'-pentachlorobiphenyl co-treated with 2,2',3',4,4',5-hexachlorobiphenyl co-treated with 2,4,5,2',4',5'-hexachlorobiphenyl co-treated with PCB 180] results in decreased expression of DAB1 mRNA (PMID 25510870)
- [2,4,4'-trichlorobiphenyl co-treated with 2,5,2',5'-tetrachlorobiphenyl co-treated with 2,4,5,2',5'-pentachlorobiphenyl co-treated with 2,2',3',4,4',5-hexachlorobiphenyl co-treated with 2,4,5,2',4',5'-hexachlorobiphenyl co-treated with PCB 180] results in increased expression of DACH1 mRNA (PMID 25510870)
- [2,4,4'-trichlorobiphenyl co-treated with 2,5,2',5'-tetrachlorobiphenyl co-treated with 2,4,5,2',5'-pentachlorobiphenyl co-treated with 2,2',3',4,4',5-hexachlorobiphenyl co-treated with 2,4,5,2',4',5'-hexachlorobiphenyl co-treated with PCB 180] results in decreased expression of DACT1 mRNA (PMID 25510870)
- [2,4,4'-trichlorobiphenyl co-treated with 2,5,2',5'-tetrachlorobiphenyl co-treated with 2,4,5,2',5'-pentachlorobiphenyl co-treated with 2,2',3',4,4',5-hexachlorobiphenyl co-treated with 2,4,5,2',4',5'-hexachlorobiphenyl co-treated with PCB 180] results in decreased expression of DACT2 mRNA (PMID 25510870)
- [2,4,4'-trichlorobiphenyl co-treated with 2,5,2',5'-tetrachlorobiphenyl co-treated with 2,4,5,2',5'-pentachlorobiphenyl co-treated with 2,2',3',4,4',5-hexachlorobiphenyl co-treated with 2,4,5,2',4',5'-hexachlorobiphenyl co-treated with PCB 180] results in decreased expression of DAO mRNA (PMID 25510870)
- [2,4,4'-trichlorobiphenyl co-treated with 2,5,2',5'-tetrachlorobiphenyl co-treated with 2,4,5,2',5'-pentachlorobiphenyl co-treated with 2,2',3',4,4',5-hexachlorobiphenyl co-treated with 2,4,5,2',4',5'-hexachlorobiphenyl co-treated with PCB 180] results in increased expression of DAPK1 mRNA (PMID 25510870)
- [2,4,4'-trichlorobiphenyl co-treated with 2,5,2',5'-tetrachlorobiphenyl co-treated with 2,4,5,2',5'-pentachlorobiphenyl co-treated with 2,2',3',4,4',5-hexachlorobiphenyl co-treated with 2,4,5,2',4',5'-hexachlorobiphenyl co-treated with PCB 180] results in increased expression of DBF4 mRNA (PMID 25510870)
- [2,4,4'-trichlorobiphenyl co-treated with 2,5,2',5'-tetrachlorobiphenyl co-treated with 2,4,5,2',5'-pentachlorobiphenyl co-treated with 2,2',3',4,4',5-hexachlorobiphenyl co-treated with 2,4,5,2',4',5'-hexachlorobiphenyl co-treated with PCB 180] results in decreased expression of DBIL5 mRNA (PMID 25510870)
- [2,4,4'-trichlorobiphenyl co-treated with 2,5,2',5'-tetrachlorobiphenyl co-treated with 2,4,5,2',5'-pentachlorobiphenyl co-treated with 2,2',3',4,4',5-hexachlorobiphenyl co-treated with 2,4,5,2',4',5'-hexachlorobiphenyl co-treated with PCB 180] results in increased expression of DBN1 mRNA (PMID 25510870)
- [2,4,4'-trichlorobiphenyl co-treated with 2,5,2',5'-tetrachlorobiphenyl co-treated with 2,4,5,2',5'-pentachlorobiphenyl co-treated with 2,2',3',4,4',5-hexachlorobiphenyl co-treated with 2,4,5,2',4',5'-hexachlorobiphenyl co-treated with PCB 180] results in increased expression of DCAF17 mRNA (PMID 25510870)
- [2,4,4'-trichlorobiphenyl co-treated with 2,5,2',5'-tetrachlorobiphenyl co-treated with 2,4,5,2',5'-pentachlorobiphenyl co-treated with 2,2',3',4,4',5-hexachlorobiphenyl co-treated with 2,4,5,2',4',5'-hexachlorobiphenyl co-treated with PCB 180] results in increased expression of DCK mRNA (PMID 25510870)
- [2,4,4'-trichlorobiphenyl co-treated with 2,5,2',5'-tetrachlorobiphenyl co-treated with 2,4,5,2',5'-pentachlorobiphenyl co-treated with 2,2',3',4,4',5-hexachlorobiphenyl co-treated with 2,4,5,2',4',5'-hexachlorobiphenyl co-treated with PCB 180] results in decreased expression of DCPP1 mRNA (PMID 25510870)
- [2,4,4'-trichlorobiphenyl co-treated with 2,5,2',5'-tetrachlorobiphenyl co-treated with 2,4,5,2',5'-pentachlorobiphenyl co-treated with 2,2',3',4,4',5-hexachlorobiphenyl co-treated with 2,4,5,2',4',5'-hexachlorobiphenyl co-treated with PCB 180] results in decreased expression of DCPS mRNA (PMID 25510870)
- [2,4,4'-trichlorobiphenyl co-treated with 2,5,2',5'-tetrachlorobiphenyl co-treated with 2,4,5,2',5'-pentachlorobiphenyl co-treated with 2,2',3',4,4',5-hexachlorobiphenyl co-treated with 2,4,5,2',4',5'-hexachlorobiphenyl co-treated with PCB 180] results in increased expression of DCX mRNA (PMID 25510870)
- [2,4,4'-trichlorobiphenyl co-treated with 2,5,2',5'-tetrachlorobiphenyl co-treated with 2,4,5,2',5'-pentachlorobiphenyl co-treated with 2,2',3',4,4',5-hexachlorobiphenyl co-treated with 2,4,5,2',4',5'-hexachlorobiphenyl co-treated with PCB 180] results in increased expression of DDIAS mRNA (PMID 25510870)
- [2,4,4'-trichlorobiphenyl co-treated with 2,5,2',5'-tetrachlorobiphenyl co-treated with 2,4,5,2',5'-pentachlorobiphenyl co-treated with 2,2',3',4,4',5-hexachlorobiphenyl co-treated with 2,4,5,2',4',5'-hexachlorobiphenyl co-treated with PCB 180] results in increased expression of DDR2 mRNA (PMID 25510870)
- [2,4,4'-trichlorobiphenyl co-treated with 2,5,2',5'-tetrachlorobiphenyl co-treated with 2,4,5,2',5'-pentachlorobiphenyl co-treated with 2,2',3',4,4',5-hexachlorobiphenyl co-treated with 2,4,5,2',4',5'-hexachlorobiphenyl co-treated with PCB 180] results in decreased expression of DDT mRNA (PMID 25510870)
- [2,4,4'-trichlorobiphenyl co-treated with 2,5,2',5'-tetrachlorobiphenyl co-treated with 2,4,5,2',5'-pentachlorobiphenyl co-treated with 2,2',3',4,4',5-hexachlorobiphenyl co-treated with 2,4,5,2',4',5'-hexachlorobiphenyl co-treated with PCB 180] results in increased expression of DEFA-RS4 mRNA (PMID 25510870)
- [2,4,4'-trichlorobiphenyl co-treated with 2,5,2',5'-tetrachlorobiphenyl co-treated with 2,4,5,2',5'-pentachlorobiphenyl co-treated with 2,2',3',4,4',5-hexachlorobiphenyl co-treated with 2,4,5,2',4',5'-hexachlorobiphenyl co-treated with PCB 180] results in decreased expression of DEFB10 mRNA (PMID 25510870)
- [2,4,4'-trichlorobiphenyl co-treated with 2,5,2',5'-tetrachlorobiphenyl co-treated with 2,4,5,2',5'-pentachlorobiphenyl co-treated with 2,2',3',4,4',5-hexachlorobiphenyl co-treated with 2,4,5,2',4',5'-hexachlorobiphenyl co-treated with PCB 180] results in decreased expression of DEFB11 mRNA (PMID 25510870)
- [2,4,4'-trichlorobiphenyl co-treated with 2,5,2',5'-tetrachlorobiphenyl co-treated with 2,4,5,2',5'-pentachlorobiphenyl co-treated with 2,2',3',4,4',5-hexachlorobiphenyl co-treated with 2,4,5,2',4',5'-hexachlorobiphenyl co-treated with PCB 180] results in decreased expression of DEFB14 mRNA (PMID 25510870)
- [2,4,4'-trichlorobiphenyl co-treated with 2,5,2',5'-tetrachlorobiphenyl co-treated with 2,4,5,2',5'-pentachlorobiphenyl co-treated with 2,2',3',4,4',5-hexachlorobiphenyl co-treated with 2,4,5,2',4',5'-hexachlorobiphenyl co-treated with PCB 180] results in decreased expression of DEFB37 mRNA (PMID 25510870)
- [2,4,4'-trichlorobiphenyl co-treated with 2,5,2',5'-tetrachlorobiphenyl co-treated with 2,4,5,2',5'-pentachlorobiphenyl co-treated with 2,2',3',4,4',5-hexachlorobiphenyl co-treated with 2,4,5,2',4',5'-hexachlorobiphenyl co-treated with PCB 180] results in decreased expression of DEFB41 mRNA (PMID 25510870)
- [2,4,4'-trichlorobiphenyl co-treated with 2,5,2',5'-tetrachlorobiphenyl co-treated with 2,4,5,2',5'-pentachlorobiphenyl co-treated with 2,2',3',4,4',5-hexachlorobiphenyl co-treated with 2,4,5,2',4',5'-hexachlorobiphenyl co-treated with PCB 180] results in increased expression of DEPDC1A mRNA (PMID 25510870)
- [2,4,4'-trichlorobiphenyl co-treated with 2,5,2',5'-tetrachlorobiphenyl co-treated with 2,4,5,2',5'-pentachlorobiphenyl co-treated with 2,2',3',4,4',5-hexachlorobiphenyl co-treated with 2,4,5,2',4',5'-hexachlorobiphenyl co-treated with PCB 180] results in decreased expression of DEUP1 mRNA (PMID 25510870)
